KinB histidine kinase (kinB, PA5484); also called kinB

Organism: Pseudomonas aeruginosa PAO1
Location: Cytoplasmic Membrane
General function: signal transduction, phosphorylation
Specific function: phosphorelay sensor kinase activity, phosphatase activity, signal transducer activity, phosphorelay sensor kinase activity, transferase activity, transferring phosphorus-containing groups